Reaction: Malonyl-CoA + Myristoyl-CoA <-> Coenzyme A + CO2 + 3-Oxopalmitoyl-CoA (SABIO-RK)

Saccharomyces cerevisiae: very-long-chain 3-oxoacyl-CoA synthase (EC 2.3.1.199), ELO1 (P39540). Source: Fatty acid elongation in yeast--biochemical characteristics of the enzyme system and isolation of elongation-defective mutants (PMID 9546663).
  - Malonyl-CoA + Myristoyl-CoA => Coenzyme A + 3-Oxopalmitoyl-CoA + CO2; recombinant; pH 6.7, 30 °C; concentration(Myristoyl-CoA) 0 to 0.00011 M, Km(Myristoyl-CoA) 0.0004 M, concentration(Malonyl-CoA) 0.00025 M, concentration(unknown compound) 1.53 mg/ml
  - Myristoyl-CoA + Malonyl-CoA => CO2 + 3-Oxopalmitoyl-CoA + Coenzyme A; recombinant; pH 6.7, 30 °C; concentration(unknown compound) 1.53 mg/ml, specific enz. activity 1e-08 katal g^-1, concentration(Myristoyl-CoA) 6e-05 M, Km(Malonyl-CoA) 0.00013 M